L-arginine biosynthesis in Salmonella newport (strain SL254)

Class: Amino-acid biosynthesis

Regulator: Arginine repressor, gene argR (SNSL254_A3623), UniProt B4T770
  Location: Cytoplasm
  Function: Regulates arginine biosynthesis genes.

Sub-pathway: L-ornithine from N(2)-acetyl-L-ornithine (linear)
Step 1 of 1: Acetylornithine deacetylase, gene argE (SNSL254_A4451), UniProt B4T0W8, EC 3.5.1.16
  N(2)-acetyl-L-ornithine + H2O = L-ornithine + acetate [RHEA:15941]
  Cofactors: Zn(2+), Co(2+), glutathione
  Location: Cytoplasm
  Function: Catalyzes the hydrolysis of the amide bond of N(2)-acetylated L-amino acids. Cleaves the acetyl group from N-acetyl-L-ornithine to form L-ornithine, an intermediate in L-arginine biosynthesis pathway, and a branchpoint in the synthesis of polyamines.
  Evidence for the pathway: by sequence model

Sub-pathway: L-arginine from L-ornithine and carbamoyl phosphate
Step 2 of 3: Argininosuccinate synthase, gene argG (SNSL254_A3549), UniProt B4T702, EC 6.3.4.5
  L-citrulline + L-aspartate + ATP = 2-(N(omega)-L-arginino)succinate + AMP + diphosphate + H(+) [RHEA:10932]
  Location: Cytoplasm
  Evidence for the pathway: by sequence model
Step 3 of 3: Argininosuccinate lyase, gene argH (SNSL254_A4454), UniProt B4T0X1, EC 4.3.2.1
  2-(N(omega)-L-arginino)succinate = fumarate + L-arginine [RHEA:24020]
  Location: Cytoplasm
  Evidence for the pathway: by sequence model

Sub-pathway: N(2)-acetyl-L-ornithine from L-glutamate
Step 2 of 4: Acetylglutamate kinase, gene argB (SNSL254_A4453), UniProt B4T0X0, EC 2.7.2.8
  N-acetyl-L-glutamate + ATP = N-acetyl-L-glutamyl 5-phosphate + ADP [RHEA:14629]
  Location: Cytoplasm
  Evidence for the pathway: by sequence model
